Regulated operon: yczJ
Species: Bacillus subtilis 168
Database: DBTBS 4.1

Genes
Genes Synonyms Direction Genome position Function COG ID
yczJ
- 463496..463783 COG2329R

Operon evidence: Northern blotting (0.3 kb transcript)
Reference: BSORF

Promoters

No Data

Terminator

Terminator sequence Absolute position Position from stop codon Free energy [kcal/mol] Downstream of
CAAAAACGGCGGTATAAATATTAAAAGCGCCTGAGCCGTCATTTTCTTTTTTGCGC
     >>>>>>>>               <<<<<<<<<<<
463408..463441
55..88
-10.4
yczJ
